The Transmembrane and Ubiquitin-like domain-containing Protein 1 (Tmub1) Family (TC 8.A.62)
============================================================

Transporter Classification Database family. Class 8: Accessory Factors Involved in Transport; subclass 8.A: Auxiliary transport proteins. 4 transport systems.

8.A.62.1.1  Tmub1 or HOPS of 246 aas and 3 TMSs in a 1 (N-terminal) + 2 (C-terminal) TMS arrangement (Yang et al. 2008). It functions in a complex with BORC (196 aas; Q969J3) and ARL8 (179 aas; Q96KC2), functioning in cholesterol egress from lysosomes (Anderson et al. 2022; see also TC# 2.A.6.6.1.1).
  Example: Tmub1 or HOPS of Homo sapiens
  Protein: TMUB1 (Q9BVT8) - Transmembrane and ubiquitin-like domain-containing protein 1 - Homo sapiens (Human) - 3 TMS - Membrane / Multi-pass membrane protein

8.A.62.1.2  Tmub1 of 356 aas and 2 TMSs.
  Example: Tmub1 of Bombyx mori (Silk moth)
  Protein: H9JAB9 - Uncharacterized protein - Bombyx mori (Silk moth) - 2 TMS

8.A.62.1.3  Tmub1 of 299 aas and 3 TMSs
  Example: Tmub1 of Acyrthosiphon pisum (Pea aphid)
  Protein: X1WRF8 - Uncharacterized protein - Acyrthosiphon pisum (Pea aphid) - 3 TMS

8.A.62.1.4  Tmub1 of 331 aas and 3 TMSs
  Example: Tmub1 of Echinococcus granulosus (Hydatid tapeworm)
  Protein: EGR_06325 (W6UD82) - Transmembrane and ubiquitin-like domain-containing protein 2 - Echinococcus granulosus (Hydatid tapeworm) - 3 TMS